Ursodeoxycholic Acid (part 1 of 2)
Homo sapiens, Comparative Toxicogenomics Database, MeSH D014580

Ursodeoxycholic Acid affects the expression of mRNA:
- ANKRD28, AP2M1, C4BPA, CCT3, CCT5, CD248, CNP, CSE1L, CSPG4, DAP3, DHX9, DLAT, EIF1, ERMP1, FAM169A, FGG, FGL1, GARS1, ICAM3, IMPDH2, MBP, NAP1L1, NEAT1, OAF, ORM2, RAC1, RBBP6, RFFL, RHOBTB3, RPL10, RPL27, RPL32, RPL35A, RPL39L, RPL6, RPLP2, RPS13, RPS27L, RPS28, RPS3AP6, SAMD4B, SF3B1, SHLD2, SLC25A5, SPRY4, SSBP1, STK3, WDR33 (PMID 18422935)

Ursodeoxycholic Acid results in increased expression of mRNA:
- BLVRA, NR0B2, NR1H4, NR1I2, SLC23A1, SLC23A2 (PMID 18706437)
- ABCC3, FGF19, SLC51A, SLC51B (PMID 25055961)
- GCLC, GCLM, GSS (PMID 19073151)
- ABCB1, CYP3A4 (PMID 16678547)
- CCL2, CXCL1 (PMID 24312631)
- ABCB11 (PMID 14684751)
- APOA1 (PMID 15115973)
- FABP6 (PMID 15935148)
- HLA-DRA (PMID 8568266)
- MIR21 (PMID 20689055)
- TNFRSF10B (PMID 21362627)

Ursodeoxycholic Acid results in decreased expression of mRNA:
- ATF4, DNAJC3, FABP4, FASN, GPBAR1, HSPA5, NR1H4, PPARG, SCD (PMID 24312631)
- CYP7A1 (PMID 14684751)
- EDN1 (PMID 15556138)

Ursodeoxycholic Acid results in decreased expression of protein:
- CCND1, CCND3 (PMID 17461466)
- EDN1 (PMID 15556138)
- EDN2 (PMID 15691296)
- IVL (PMID 10769631)

Ursodeoxycholic Acid results in increased expression of protein:
- ABCC2 (PMID 15956029)
- DLC1 (PMID 21455586)
- NR1H4 (PMID 14684751)
- TNFRSF10B (PMID 21362627)

Ursodeoxycholic Acid results in decreased activity of protein:
- AKR1C1, AKR1C2, AKR1C3 (PMID 12604236)
- RHOA (PMID 21455586)

Ursodeoxycholic Acid results in increased phosphorylation of protein:
- MAPK1, MAPK3 (PMID 24312631)
- AKT1 (PMID 19073151)

Ursodeoxycholic Acid results in increased activity of protein:
- CASP8 (PMID 21362627)
- NR1H4 (PMID 17567710)
- PRKCB (PMID 7705931)

Ursodeoxycholic Acid results in increased localization of protein:
- NFE2L2 (PMID 19073151)
- NR3C1 (PMID 18188457)
- PRKCD (PMID 21362627)

Ursodeoxycholic Acid results in increased expression of:
- ABCC2 (PMID 16952291)
- BAX (PMID 17461466)

Ursodeoxycholic Acid analog results in increased expression of protein:
- CFLAR, MCL1 (PMID 21146893)

Ursodeoxycholic Acid results in decreased expression of:
- BCL2 (PMID 17461466)

Ursodeoxycholic Acid binds to protein:
- NR1H4 (PMID 15935148)

Ursodeoxycholic Acid affects the localization of protein:
- NR3C1 (PMID 21158453)

Ursodeoxycholic Acid results in increased cleavage of protein:
- PARP1 (PMID 21362627)

Ursodeoxycholic Acid results in decreased expression of protein modified form:
- RB1 (PMID 17461466)

Ursodeoxycholic Acid results in increased ubiquitination of protein:
- TP53 (PMID 20807506)

Interactions in context:
- Ursodeoxycholic Acid inhibits the reaction [ABCC1 protein results in increased export of 2',7'-bis-(carboxypropyl)-5(6)-carboxyfluorescein] (PMID 16101123)
- Ursodeoxycholic Acid inhibits the reaction [[AKR1C2 protein co-treated with NADP] results in increased reduction of cyclopentanone] (PMID 23261716)
- 2-(4-morpholinyl)-8-phenyl-4H-1-benzopyran-4-one inhibits the reaction [Ursodeoxycholic Acid results in increased phosphorylation of AKT1 protein] (PMID 19073151)
- Ursodeoxycholic Acid inhibits the reaction [Simvastatin results in increased expression of APOM mRNA] (PMID 22160096)
- Ursodeoxycholic Acid inhibits the reaction [Simvastatin results in increased expression of APOM protein] (PMID 22160096)
- 2-(4-morpholinyl)-8-phenyl-4H-1-benzopyran-4-one inhibits the reaction [Ursodeoxycholic Acid inhibits the reaction [Nitroprusside affects the localization of BAX protein]] (PMID 22178905)
- triciribine inhibits the reaction [Ursodeoxycholic Acid inhibits the reaction [Nitroprusside affects the localization of BAX protein]] (PMID 22178905)
- Ursodeoxycholic Acid inhibits the reaction [Nitroprusside results in increased expression of and affects the localization of BAX protein] (PMID 22178905)
- benzyloxycarbonyl-isoleucyl-glutamyl-threonyl-aspartic acid fluoromethyl ketone inhibits the reaction [[Oxaliplatin co-treated with Ursodeoxycholic Acid] results in increased activity of CASP3 protein] (PMID 19728331)
- benzyloxycarbonyl-isoleucyl-glutamyl-threonyl-aspartic acid fluoromethyl ketone inhibits the reaction [Ursodeoxycholic Acid results in increased cleavage of and results in increased activity of CASP3 protein] (PMID 21362627)
- FADD mutant form inhibits the reaction [Ursodeoxycholic Acid results in increased cleavage of CASP3 protein] (PMID 21362627)
- methyl-beta-cyclodextrin inhibits the reaction [Ursodeoxycholic Acid results in increased cleavage of CASP3 protein] (PMID 21362627)
- [Oxaliplatin co-treated with Ursodeoxycholic Acid] results in increased activity of CASP3 protein (PMID 19728331)
- pifithrin inhibits the reaction [[Oxaliplatin co-treated with Ursodeoxycholic Acid] results in increased activity of CASP3 protein] (PMID 19728331)
- RIPK1 mutant form inhibits the reaction [Ursodeoxycholic Acid results in increased cleavage of CASP3 protein] (PMID 21362627)
- rottlerin inhibits the reaction [Ursodeoxycholic Acid results in increased cleavage of CASP3 protein] (PMID 21362627)
- TNFRSF10B mutant form inhibits the reaction [Ursodeoxycholic Acid results in increased cleavage of CASP3 protein] (PMID 21362627)
- TP53 mutant form inhibits the reaction [[Oxaliplatin co-treated with Ursodeoxycholic Acid] results in increased activity of CASP3 protein] (PMID 19728331)
- Ursodeoxycholic Acid analog inhibits the reaction [TNF protein results in increased activity of CASP3 protein] (PMID 21146893)
- Ursodeoxycholic Acid inhibits the reaction [Nitroprusside results in increased activity of CASP3 protein] (PMID 22178905)
- Ursodeoxycholic Acid promotes the reaction [Irinotecan results in increased activity of CASP3 protein] (PMID 16432164)
- Ursodeoxycholic Acid results in increased cleavage of and results in increased activity of CASP3 protein (PMID 21362627)
- benzyloxycarbonyl-isoleucyl-glutamyl-threonyl-aspartic acid fluoromethyl ketone inhibits the reaction [Ursodeoxycholic Acid results in increased cleavage of and results in increased activity of CASP6 protein] (PMID 21362627)
- FADD mutant form inhibits the reaction [Ursodeoxycholic Acid results in increased cleavage of CASP6 protein] (PMID 21362627)
- methyl-beta-cyclodextrin inhibits the reaction [Ursodeoxycholic Acid results in increased cleavage of CASP6 protein] (PMID 21362627)
- RIPK1 mutant form inhibits the reaction [Ursodeoxycholic Acid results in increased cleavage of CASP6 protein] (PMID 21362627)
- rottlerin inhibits the reaction [Ursodeoxycholic Acid results in increased cleavage of CASP6 protein] (PMID 21362627)
- TNFRSF10B mutant form inhibits the reaction [Ursodeoxycholic Acid results in increased cleavage of CASP6 protein] (PMID 21362627)
- Ursodeoxycholic Acid results in increased cleavage of and results in increased activity of CASP6 protein (PMID 21362627)
- Ursodeoxycholic Acid analog inhibits the reaction [TNF protein results in increased activity of CASP7 protein] (PMID 21146893)
- Ursodeoxycholic Acid inhibits the reaction [Nitroprusside results in increased activity of CASP7 protein] (PMID 22178905)
- FADD mutant form inhibits the reaction [Ursodeoxycholic Acid results in increased activity of CASP8 protein] (PMID 21362627)
- [Oxaliplatin co-treated with Ursodeoxycholic Acid] results in increased cleavage of and results in increased activity of CASP8 protein (PMID 19728331)
- pifithrin inhibits the reaction [[Oxaliplatin co-treated with Ursodeoxycholic Acid] results in increased activity of CASP8 protein] (PMID 19728331)
- RIPK1 mutant form inhibits the reaction [Ursodeoxycholic Acid results in increased activity of CASP8 protein] (PMID 21362627)
- TNFRSF10B mutant form inhibits the reaction [Ursodeoxycholic Acid results in increased activity of CASP8 protein] (PMID 21362627)
- TP53 mutant form inhibits the reaction [[Oxaliplatin co-treated with Ursodeoxycholic Acid] results in increased activity of CASP8 protein] (PMID 19728331)
- Ursodeoxycholic Acid promotes the reaction [Irinotecan results in increased activity of CASP8 protein] (PMID 16432164)
- Ursodeoxycholic Acid inhibits the reaction [Nitroprusside results in increased activity of CASP9 protein] (PMID 22178905)
- Ursodeoxycholic Acid analog inhibits the reaction [TNF protein promotes the reaction [Cycloheximide results in increased expression of CCL2 mRNA]] (PMID 21146893)
- Ursodeoxycholic Acid analog inhibits the reaction [TNF protein promotes the reaction [Cycloheximide results in increased expression of CCL5 mRNA]] (PMID 21146893)
- Ursodeoxycholic Acid inhibits the reaction [Deoxycholic Acid results in increased expression of CEBPB] (PMID 18444174)
- Ursodeoxycholic Acid analog inhibits the reaction [[TNF protein co-treated with Cycloheximide] results in increased secretion of CXCL8 protein] (PMID 21146893)
- Ursodeoxycholic Acid analog inhibits the reaction [TNF protein promotes the reaction [Cycloheximide results in increased expression of CXCL8 mRNA]] (PMID 21146893)
- Ursodeoxycholic Acid inhibits the reaction [benzo(a)pyrene 7,8-dihydrodiol results in increased expression of CYP1A1 mRNA] (PMID 10706104)
- CYP3A4 protein affects the metabolism of Ursodeoxycholic Acid (PMID 15708356)
- CYP3A4 protein results in increased hydroxylation of Ursodeoxycholic Acid (PMID 36473578)
- [CYP3A4 protein results in increased metabolism of Lithocholic Acid] which results in increased abundance of Ursodeoxycholic Acid (PMID 19487251)
- Tretinoin promotes the reaction [Ursodeoxycholic Acid results in decreased expression of CYP7A1 mRNA] (PMID 21274875)
- Ursodeoxycholic Acid promotes the reaction [Tretinoin results in decreased expression of CYP7A1 mRNA] (PMID 21274875)
- DLC1 mutant form inhibits the reaction [Ursodeoxycholic Acid results in decreased activity of RHOA protein] (PMID 21455586)
- Ursodeoxycholic Acid inhibits the reaction [Deoxycholic Acid results in increased phosphorylation of EGFR protein] (PMID 14747693)
- [Ursodeoxycholic Acid co-treated with Dexamethasone] promotes the reaction [EP300 protein binds to NR3C1 protein binds to HNF1A protein binds to SLC4A2 promoter alternative form] (PMID 18188457)
- [Ursodeoxycholic Acid co-treated with Dexamethasone] promotes the reaction [EP300 protein binds to SLC4A2 promoter] (PMID 18188457)
- [Ursodeoxycholic Acid co-treated with Dexamethasone] promotes the reaction [EP300 protein binds to SLC4A2 promoter alternative form] (PMID 18188457)
- [Ursodeoxycholic Acid co-treated with Dexamethasone] promotes the reaction [HNF1B protein binds to NR3C1 protein binds to EP300 protein binds to SLC4A2 promoter alternative form] (PMID 18188457)
- Ursodeoxycholic Acid promotes the reaction [EP300 protein binds to SLC4A2 promoter] (PMID 18188457)
- Ursodeoxycholic Acid inhibits the reaction [Chenodeoxycholic Acid results in increased expression of FABP6 mRNA] (PMID 15935148)
- FADD mutant form inhibits the reaction [Ursodeoxycholic Acid results in increased cleavage of PARP1 protein] (PMID 21362627)
- Ursodeoxycholic Acid promotes the reaction [Tretinoin results in increased expression of FGF19 mRNA] (PMID 21274875)
- 2-(4-morpholinyl)-8-phenyl-4H-1-benzopyran-4-one inhibits the reaction [Ursodeoxycholic Acid results in increased expression of GCLC mRNA] (PMID 19073151)
- S-Adenosylmethionine promotes the reaction [Ursodeoxycholic Acid inhibits the reaction [Lithocholic Acid affects the expression of GCLC mRNA]] (PMID 20146260)
- Ursodeoxycholic Acid inhibits the reaction [Iron results in decreased expression of GCLC mRNA] (PMID 19073151)
- Ursodeoxycholic Acid inhibits the reaction [Lithocholic Acid affects the expression of GCLC mRNA] (PMID 20146260)
- 2-(4-morpholinyl)-8-phenyl-4H-1-benzopyran-4-one inhibits the reaction [Ursodeoxycholic Acid results in increased expression of GCLM mRNA] (PMID 19073151)
- Ursodeoxycholic Acid inhibits the reaction [Iron results in decreased expression of GCLM mRNA] (PMID 19073151)
- 2-(4-morpholinyl)-8-phenyl-4H-1-benzopyran-4-one inhibits the reaction [Ursodeoxycholic Acid results in increased expression of GSS mRNA] (PMID 19073151)
- S-Adenosylmethionine promotes the reaction [Ursodeoxycholic Acid inhibits the reaction [Lithocholic Acid affects the expression of GSS mRNA]] (PMID 20146260)
- Ursodeoxycholic Acid inhibits the reaction [Iron results in decreased expression of GSS mRNA] (PMID 19073151)
- Ursodeoxycholic Acid inhibits the reaction [Lithocholic Acid affects the expression of GSS mRNA] (PMID 20146260)
- Ursodeoxycholic Acid inhibits the reaction [Cholera Toxin results in increased expression of HGF mRNA] (PMID 15802798)
- Ursodeoxycholic Acid inhibits the reaction [Cholera Toxin results in increased expression of HGF protein] (PMID 15802798)
- Ursodeoxycholic Acid inhibits the reaction [Tetradecanoylphorbol Acetate results in increased expression of HGF mRNA] (PMID 15802798)
- Ursodeoxycholic Acid inhibits the reaction [Tetradecanoylphorbol Acetate results in increased expression of HGF protein] (PMID 15802798)
- [Ursodeoxycholic Acid co-treated with NR3C1] results in decreased expression of HLA-DRA mRNA (PMID 8568266)
- Ursodeoxycholic Acid inhibits the reaction [IFNG results in increased expression of HLA-DRA mRNA] (PMID 8568266)
- [Ursodeoxycholic Acid co-treated with Dexamethasone] promotes the reaction [HNF1A protein binds to NR3C1 protein binds to SLC4A2 promoter] (PMID 18188457)
- [Ursodeoxycholic Acid co-treated with Dexamethasone] promotes the reaction [HNF1A protein binds to SLC4A2 promoter] (PMID 18188457)
- [Ursodeoxycholic Acid co-treated with Dexamethasone] promotes the reaction [HNF1A protein binds to SLC4A2 promoter alternative form] (PMID 18188457)
- Ursodeoxycholic Acid promotes the reaction [HNF1A protein binds to SLC4A2 promoter] (PMID 18188457)
- [HSD11B1 protein results in increased reduction of 7-ketolithocholic acid] which results in increased chemical synthesis of Ursodeoxycholic Acid (PMID 21453287)
- Ursodeoxycholic Acid analog inhibits the reaction [TNF protein promotes the reaction [Cycloheximide results in increased expression of IL6 mRNA]] (PMID 21146893)
- Ursodeoxycholic Acid analog inhibits the reaction [TNF protein promotes the reaction [Cycloheximide results in increased secretion of IL6 protein]] (PMID 21146893)
- S-Adenosylmethionine promotes the reaction [Ursodeoxycholic Acid inhibits the reaction [Lithocholic Acid results in increased expression of MAF protein]] (PMID 20146260)
- Ursodeoxycholic Acid inhibits the reaction [Lithocholic Acid results in increased expression of MAF protein] (PMID 20146260)
- S-Adenosylmethionine promotes the reaction [Ursodeoxycholic Acid inhibits the reaction [Lithocholic Acid results in increased expression of MAFG protein]] (PMID 20146260)
- Ursodeoxycholic Acid inhibits the reaction [Lithocholic Acid results in increased expression of MAFG protein] (PMID 20146260)
- 2-(2-amino-3-methoxyphenyl)-4H-1-benzopyran-4-one inhibits the reaction [Ursodeoxycholic Acid results in increased phosphorylation of MAPK1 protein] (PMID 24312631)
- Ursodeoxycholic Acid inhibits the reaction [Deoxycholic Acid results in increased phosphorylation of and results in increased activity of MAPK1 protein] (PMID 14747693)
- 2-(2-amino-3-methoxyphenyl)-4H-1-benzopyran-4-one inhibits the reaction [Ursodeoxycholic Acid results in increased phosphorylation of MAPK3 protein] (PMID 24312631)
- Ursodeoxycholic Acid inhibits the reaction [Deoxycholic Acid results in increased phosphorylation of and results in increased activity of MAPK3 protein] (PMID 14747693)
- MDM2 mutant form inhibits the reaction [Ursodeoxycholic Acid results in increased ubiquitination of TP53 protein] (PMID 20807506)
- 2-(4-morpholinyl)-8-phenyl-4H-1-benzopyran-4-one inhibits the reaction [Ursodeoxycholic Acid results in increased localization of NFE2L2 protein] (PMID 19073151)
- S-Adenosylmethionine promotes the reaction [Ursodeoxycholic Acid inhibits the reaction [Lithocholic Acid results in decreased expression of NFE2L2 protein]] (PMID 20146260)
- Ursodeoxycholic Acid inhibits the reaction [Lithocholic Acid results in decreased expression of NFE2L2 protein] (PMID 20146260)
- Ursodeoxycholic Acid analog inhibits the reaction [TNF protein promotes the reaction [Cycloheximide results in increased expression of NFKB1 mRNA]] (PMID 21146893)
- Chenodeoxycholic Acid inhibits the reaction [Ursodeoxycholic Acid binds to NR1H4 protein] (PMID 15935148)
